EC 5.1.1.8: 4-hydroxyproline epimerase (BRENDA)
Reaction: trans-4-hydroxy-L-proline = cis-4-hydroxy-D-proline
Class: Isomerases > Racemases and epimerases > Acting on amino acids and derivatives
Synonyms: 4-hydroxyproline 2-epimerase, 4-hydroxyproline-2-epimerase, Epimerase, hydroxyproline, FaProR, Hydroxyproline 2-epimerase, Hydroxyproline epimerase, HyPRE, L-Hydroxyproline epimerase, proline racemase/hydroxyproline epimerase, ProR/HypE, PrpA, Smb20268
BRENDA pathways: alanine metabolism; proline metabolism
MetaCyc pathways: L-alanine degradation I; L-proline degradation II (reductive Stickland reaction); alanine racemization; anaerobic energy metabolism (invertebrates, cytosol); ansatrienin biosynthesis; trans-4-hydroxy-L-proline degradation II
KEGG pathways: Arginine and proline metabolism

Protein:
- Pseudomonas putida, Pseudomonas fluorescens, Pseudomonas aeruginosa [Adams 1972, Adams 1964, Adams 1971, Ramaswamy 1984, Ito 1985, Gavina 2010]
- gene hypRE or smb20268; Sinorhizobium meliloti [White 2012]
- inducible enzyme; Pseudomonas putida [Gryder 1969]
- wild-type and hyperinducible strain M-4; Pseudomonas putida [Finlay 1970]
- BMEI0257 (Q8YJ29); Brucella melitensis, Brucella melitensis 16M [Goytia 2007]
- BPSS0332 (Q63NG7); Burkholderia pseudomallei [Goytia 2007]
- BR1792 (Q8FYS0); Brucella suis [Goytia 2007]
- BruAb1_1773 (Q57B94); Brucella abortus [Goytia 2007]
- FACI_IFERC00001G0786 (S0APF4); Ferroplasma acidarmanus [Watanabe 2015a]
- OCC_00372 (H3ZMH5); Thermococcus litoralis, Thermococcus litoralis DSM 5473 [Watanabe 2015a]
- PA1268 (Q9I476); Pseudomonas aeruginosa [Goytia 2007]
- prpA (Q2YLF3); Brucella abortus, Brucella abortus 2308 [Lalsiamthara 2018]
- S6CGK1; Azospirillum brasilense [Watanabe 2015b]

Reaction and mechanism:
- trans-4-Hydroxy-L-proline = cis-4-hydroxy-D-proline (a single hydrogen of 4-hydroxyproline is labilized and exchanges with H2O in the medium); Pseudomonas putida [Adams 1971]
- trans-4-Hydroxy-L-proline = cis-4-hydroxy-D-proline (one hydrogen in the substrate is labilized during the reaction); Pseudomonas putida [Adams 1964]
- trans-4-Hydroxy-L-proline = cis-4-hydroxy-D-proline (the alpha-hydrogen exchanges during enzymatic racemization at the alpha-carbon); Pseudomonas putida [Finlay 1970]

Natural substrates and products:
- Hydroxy-L-Pro -> ? (a mutant lacking the 4-hydroxyproline epimerase, the first enzyme of the pathway, is still equally active as an inducer of the remaining three enzymes, suggesting that each epimer has intrinsic inducer activity); Pseudomonas putida [Gryder 1969]
- Hydroxy-L-Pro -> ? (enzyme in pathway of hydroxyproline oxidation); Pseudomonas putida [Gryder 1969, Adams 1971]
- Hydroxy-L-Pro -> ? (trans-hydroxy-L-Pro or cis-hydroxy-L-Pro, initial reaction of the pathway of hydroxyproline metabolism); Pseudomonas putida [Adams 1964]
- trans-4-hydroxy-L-proline -> cis-4-hydroxy-D-proline (no activity with L-proline); Azospirillum brasilense [Watanabe 2015b]
- trans-4-hydroxy-L-proline <=> cis-4-hydroxy-D-proline; Sinorhizobium meliloti, Brucella abortus, Brucella abortus 2308 [White 2012, Lalsiamthara 2018]

Substrates and products:
- 3-allohydroxy-D-Pro <=> 3-allohydroxy-L-Pro; Pseudomonas putida [Finlay 1970]
- 3-allohydroxy-L-Pro <=> 3-allohydroxy-D-Pro; Pseudomonas putida [Finlay 1970]
- 3-hydroxy-L-Pro -> 3-hydroxy-D-Pro; Pseudomonas putida [Finlay 1970]
- Allohydroxy-D-Pro -> Allohydroxy-L-Pro; Pseudomonas putida [Adams 1964, Finlay 1970]
- cis-3-hydroxy-L-proline -> trans-3-hydroxy-D-proline; Thermococcus litoralis [Watanabe 2015a]
- cis-4-hydroxy-D-proline <=> trans-4-hydroxy-L-proline (the reaction is completely bi-directional. The specific activity with cis-4-hydroxy-D-proline is 160% compared to the L-enantiomer. The bifunctional enzyme reversibly catalyzes the racemization of proline and the epimerization of 4-hydroxyproline and 3-hydroxyproline with similar kinetic constants. The catalytic efficiency (kcat/Km) values for L-proline and trans-4-hydroxy-D-proline are similar, whereas a preference for D-proline over cis-4-hydroxy-D-proline (45fold) is identified and is caused by a 75fold lower Km for D-proline. Catalysis is based on the same 1,1-proton transfer mechanism using two general acidic/basic cysteine residues located on opposite faces of the active site); Thermococcus litoralis [Watanabe 2015a]
- cis-4-hydroxy-L-proline <=> trans-4-hydroxy-D-proline (the reaction is completely bi-directional. The specific activity with trans-4-hydroxy-D-proline is 97% compared to the L-enantiomer. The bifunctional enzyme reversibly catalyzes the racemization of proline and the epimerization of 4-hydroxyproline and 3-hydroxyproline with similar kinetic constants. Catalysis is based on the same 1,1-proton transfer mechanism using two general acidic/basic cysteine residues located on opposite faces of the active site); Thermococcus litoralis [Watanabe 2015a]
- D-Ala -> L-Ala (at 1-2% of the activity relative to allo-D-hydroxy-proline epimerization); Pseudomonas putida [Adams 1964]
- Hydroxy-L-Pro -> ?; Pseudomonas putida [Finlay 1970]
- L-azetidine-2-carboxylate -> D-azetidine-2-carboxylate (low activity); Thermococcus litoralis [Watanabe 2015a]
- L-pipecolate -> D-pipecolate (low activity); Thermococcus litoralis [Watanabe 2015a]
- trans-3-hydroxy-L-proline -> trans-3-hydroxy-D-proline; Thermococcus litoralis [Watanabe 2015a]
- trans-4-hydroxy-D-Pro -> cis-4-hydroxy-L-Pro; Pseudomonas aeruginosa [Goytia 2007]
- trans-4-hydroxy-D-proline <=> cis-4-hydroxy-L-proline; Pseudomonas aeruginosa [Gavina 2010]
- trans-4-hydroxy-D-proline <=> cis-4-hydroxy-L-proline (the reaction is completely bi-directional. The specific activity with trans-4-hydroxy-D-proline is 97% compared to the L-enantiomer. The bifunctional enzyme reversibly catalyzes the racemization of proline and the epimerization of 4-hydroxyproline and 3-hydroxyproline with similar kinetic constants. Catalysis is based on the same 1,1-proton transfer mechanism using two general acidic/basic cysteine residues located on opposite faces of the active site); Thermococcus litoralis, Thermococcus litoralis DSM 5473 [Watanabe 2015a]
- trans-4-hydroxy-L-Pro -> cis-4-hydroxy-D-Pro; Pseudomonas putida, Pseudomonas fluorescens, Brucella abortus, Brucella melitensis, Brucella suis, Burkholderia pseudomallei, Pseudomonas aeruginosa, Brucella melitensis 16M [Adams 1972, Adams 1964, Gryder 1969, Finlay 1970, Adams 1971, Ramaswamy 1984, Ito 1985, Goytia 2007]
- trans-4-hydroxy-L-proline <=> cis-4-hydroxy-D-proline; Pseudomonas aeruginosa [Gavina 2010]
- trans-4-hydroxy-L-proline <=> cis-4-hydroxy-D-proline (kcat/Km value for trans-4-hydroxy-L-proline is about 3fold lower than that for L-proline, which is attributed to a 17fold lower kcat value. The kinetic parameters of the epimerization of cis-4-hydroxy-D-proline can not be determined); Ferroplasma acidarmanus [Watanabe 2015a]
- trans-4-hydroxy-L-proline <=> cis-4-hydroxy-D-proline (the reaction is completely bi-directional. The specific activity with cis-4-hydroxy-D-proline is 160% compared to the L-enantiomer. The bifunctional enzyme reversibly catalyzes the racemization of proline and the epimerization of 4-hydroxyproline and 3-hydroxyproline with similar kinetic constants. The catalytic efficiency (kcat/Km) values for L-proline and trans-4-hydroxy-D-proline are similar, whereas a preference for D-proline over cis-4-hydroxy-D-proline (45fold) is identified and is caused by a 75fold lower Km for D-proline. Catalysis is based on the same 1,1-proton transfer mechanism using two general acidic/basic cysteine residues located on opposite faces of the active site); Thermococcus litoralis [Watanabe 2015a]

Cofactors:
- the enzyme is pyridoxal 5'-phosphate-independent; Pseudomonas aeruginosa [Gavina 2010]

Activators (+):
- pyridoxal 5'-phosphate is not involved in the reaction; Pseudomonas putida [Adams 1964]

Inhibitors (-):
- not inhibited by 5 mM trans-3-hydroxy-L-proline, P5C, and L-proline; Pseudomonas aeruginosa [Gavina 2010]
- 1,10-phenanthroline; Pseudomonas putida [Adams 1964]
- 2,2'-dipyridyl; Pseudomonas putida [Adams 1964]
- 3-Pyrrolidinol; Pseudomonas putida [Finlay 1970, Adams 1971]
- 5,5'-dithiobis(2-nitrobenzoate); Pseudomonas putida [Finlay 1970]
- Acriflavin; Pseudomonas putida [Adams 1964]
- AgNO3; Pseudomonas putida [Adams 1964]
- Atebrin; Pseudomonas putida [Adams 1964]
- CdCl2; Pseudomonas putida [Adams 1964]
- CuSO4; Pseudomonas putida [Adams 1964]
- HgCl2; Pseudomonas putida [Adams 1964]
- hydrazine; Pseudomonas putida [Adams 1964]
- hydroxylamine; Pseudomonas putida [Adams 1964]
- iodoacetate; Pseudomonas putida [Adams 1964]
- KCN; Pseudomonas putida [Adams 1964]
- NaAsO2; Pseudomonas putida [Adams 1964]
- NEM; Pseudomonas putida [Adams 1964]
- p-chloromercuribenzoate; Pseudomonas putida [Adams 1964]
- pyrrole 2-carboxylic acid (selective inhibitor, competitive inhibition); Pseudomonas aeruginosa [Gavina 2010]
- pyrrole-2-carboxylate; Pseudomonas putida, Ferroplasma acidarmanus, Thermococcus litoralis [Finlay 1970, Adams 1971, Watanabe 2015a]
- sarcosine; Pseudomonas putida [Finlay 1970, Adams 1971]
- Semicarbazide; Pseudomonas putida [Adams 1964]
- ZnCl2; Pseudomonas putida [Adams 1964]

IC50:
- 0.217 mM for pyrrole-2-carboxylate (pH 8.0, 50°C); Thermococcus litoralis [Watanabe 2015a]
- 0.58 mM for pyrrole-2-carboxylate (pH 8.0, 50°C); Ferroplasma acidarmanus [Watanabe 2015a]
- 2.3 mM for pyrrole 2-carboxylic acid (in 50 mM HEPES, pH 8.0, with 2 mM beta-mercaptoethanol,1 mM EDTA, at 37°C); Pseudomonas aeruginosa [Gavina 2010]

KM:
- Michaelis-Menten kinetics; Sinorhizobium meliloti [White 2012]
- 0.0016 mM for trans-4-hydroxy-D-proline (in 50 mM HEPES, pH 8.0, with 2 mM beta-mercaptoethanol,1 mM EDTA, at 37°C); Pseudomonas aeruginosa [Gavina 2010]
- 0.0024 mM for trans-4-hydroxy-L-proline (in 50 mM HEPES, pH 8.0, with 2 mM beta-mercaptoethanol,1 mM EDTA, at 37°C); Pseudomonas aeruginosa [Gavina 2010]
- 0.502 mM for trans-3-hydroxy-L-proline (pH 8.0, 50°C, wild-type enzyme); Thermococcus litoralis [Watanabe 2015a]
- 0.905 mM for trans-4-hydroxy-L-proline (pH 8.0, 50°C, mutant enzyme F62V); Thermococcus litoralis [Watanabe 2015a]
- 10 mM for trans-4-hydroxy-L-proline (pH not specified in the publication, 30°C, recombinant enzyme); Sinorhizobium meliloti [White 2012]
- 11 mM for 2-2H-4-hydroxy-L-Pro (solvent H2O); Pseudomonas putida [Finlay 1970]
- 13 mM for 4-hydroxy-L-Pro (solvent H2O); Pseudomonas putida [Finlay 1970]
- 14 mM for 4-hydroxy-L-Pro (2-2H-4-hydroxy-L-Pro); Pseudomonas putida [Finlay 1970]
- 14 mM for 4-hydroxy-L-Pro (solvent 2H2O); Pseudomonas putida [Finlay 1970]
- 14.4 mM for trans-4-hydroxy-L-Pro (37°C); Burkholderia pseudomallei, Pseudomonas aeruginosa [Goytia 2007]
- 16.4 mM for trans-3-hydroxy-L-proline (pH 8.0, 50°C, mutant enzyme W241F); Thermococcus litoralis [Watanabe 2015a]
- 19 mM for 3-allohydroxy-D-Pro (solvent 2H2O); Pseudomonas putida [Finlay 1970]
- 2.17 mM for trans-4-hydroxy-L-proline (pH 8.0, 50°C, mutant enzyme F420W); Ferroplasma acidarmanus [Watanabe 2015a]
- 22 mM for hydroxy-L-Pro; Pseudomonas putida [Adams 1964]
- 24 mM for 2-2H-4-allohydroxy-D-Pro (solvent D2O); Pseudomonas putida [Finlay 1970]
- 29 mM for 3-allohydroxy-L-Pro (solvent H2O); Pseudomonas putida [Finlay 1970]
- 3.14 mM for cis-4-hydroxy-D-proline (pH 8.0, 50°C, mutant enzyme F62S); Thermococcus litoralis [Watanabe 2015a]
- 32 mM for 4-allohydroxy-L-Pro (solvent H2O); Pseudomonas putida [Finlay 1970]
- 37 mM for 3-Hydroxy-L-Pro (solvent H2O); Pseudomonas putida [Finlay 1970]
- 4.18 mM for cis-4-hydroxy-D-proline (pH 8.0, 50°C, mutant enzyme L221H); Thermococcus litoralis [Watanabe 2015a]
- 4.28 mM for trans-4-hydroxy-L-proline (pH 8.0, 50°C, mutant enzyme W241F); Thermococcus litoralis [Watanabe 2015a]
- 42 mM for 2-2H-4-allohydroxy-D-Pro (solvent H2O); Pseudomonas putida [Finlay 1970]
- 49 mM for 4-allohydroxy-D-Pro (solvent H2O); Pseudomonas putida [Finlay 1970]
- 53 mM for allohydroxy-L-Pro; Pseudomonas putida [Adams 1964]
- 6.08 mM for trans-4-hydroxy-L-proline (pH 8.0, 50°C, wild-type enzyme); Thermococcus litoralis [Watanabe 2015a]
- 6.12 mM for trans-4-hydroxy-L-proline (pH 8.0, 50°C, wild-type enzyme); Ferroplasma acidarmanus [Watanabe 2015a]
- 6.22 mM for trans-4-hydroxy-L-proline (pH 8.0, 50°C, mutant enzyme F62S); Thermococcus litoralis [Watanabe 2015a]
- 6.5 mM for trans-4-hydroxy-L-proline (pH 8.0, 50°C, mutant enzyme L221H); Thermococcus litoralis [Watanabe 2015a]
- 6.65 mM for cis-4-hydroxy-D-proline (pH 8.0, 50°C, wild-type enzyme); Thermococcus litoralis [Watanabe 2015a]
- 6.7 mM for cis-4-hydroxy-D-proline (pH 8.0, 50°C, mutant enzyme W241F); Thermococcus litoralis [Watanabe 2015a]
- 7.6 mM for trans-4-hydroxy-L-Pro (37°C); Brucella suis [Goytia 2007]
- 8 mM for cis-4-hydroxy-D-proline (pH not specified in the publication, 30°C, recombinant enzyme); Sinorhizobium meliloti [White 2012]
- 9 mM for trans-4-hydroxy-L-Pro (37°C); Brucella melitensis [Goytia 2007]
- 9.8 mM for trans-4-hydroxy-L-Pro (37°C); Brucella abortus [Goytia 2007]

kcat:
- 0.012 s-1 for trans-4-hydroxy-L-proline (pH 8.0, 50°C, mutant enzyme F420W); Ferroplasma acidarmanus [Watanabe 2015a]
- 0.014 s-1 for cis-4-hydroxy-D-proline (pH 8.0, 50°C, mutant enzyme F62S); Thermococcus litoralis [Watanabe 2015a]
- 0.039 s-1 for trans-4-hydroxy-L-proline (pH 8.0, 50°C, mutant enzyme F62S); Thermococcus litoralis [Watanabe 2015a]
- 0.0395 s-1 for trans-4-hydroxy-L-proline (pH 8.0, 50°C, wild-type enzyme); Ferroplasma acidarmanus [Watanabe 2015a]
- 0.11 s-1 for cis-4-hydroxy-D-proline (pH 8.0, 50°C, mutant enzyme L221H); Thermococcus litoralis [Watanabe 2015a]
- 0.13 s-1 for trans-4-hydroxy-L-proline (pH 8.0, 50°C, mutant enzyme F62V); Thermococcus litoralis [Watanabe 2015a]
- 0.29 s-1 for trans-3-hydroxy-L-proline (pH 8.0, 50°C, mutant enzyme W241F); Thermococcus litoralis [Watanabe 2015a]
- 0.65 s-1 for trans-4-hydroxy-L-proline (pH 8.0, 50°C, mutant enzyme L221H); Thermococcus litoralis [Watanabe 2015a]
- 0.69 s-1 for cis-4-hydroxy-D-proline (pH 8.0, 50°C, mutant enzyme W241F); Thermococcus litoralis [Watanabe 2015a]
- 1.53 s-1 for trans-4-hydroxy-L-proline (pH 8.0, 50°C, mutant enzyme W241F); Thermococcus litoralis [Watanabe 2015a]
- 12.13 s-1 for trans-4-hydroxy-L-proline (pH 8.0, 50°C, wild-type enzyme); Thermococcus litoralis [Watanabe 2015a]
- 3.6 s-1 for trans-3-hydroxy-L-proline (pH 8.0, 50°C, wild-type enzyme); Thermococcus litoralis [Watanabe 2015a]
- 3.83 s-1 for cis-4-hydroxy-D-proline (pH 8.0, 50°C, wild-type enzyme); Thermococcus litoralis [Watanabe 2015a]

kcat/KM:
- 0.0046 mM-1 s-1 for cis-4-hydroxy-D-proline (pH 8.0, 50°C, mutant enzyme F62S); Thermococcus litoralis [Watanabe 2015a]
- 0.0055 mM-1 s-1 for trans-4-hydroxy-L-proline (pH 8.0, 50°C, mutant enzyme F420W); Ferroplasma acidarmanus [Watanabe 2015a]
- 0.0063 mM-1 s-1 for trans-4-hydroxy-L-proline (pH 8.0, 50°C, mutant enzyme F62S); Thermococcus litoralis [Watanabe 2015a]
- 0.0065 mM-1 s-1 for trans-4-hydroxy-L-proline (pH 8.0, 50°C, wild-type enzyme); Ferroplasma acidarmanus [Watanabe 2015a]
- 0.027 mM-1 s-1 for cis-4-hydroxy-D-proline (pH 8.0, 50°C, mutant enzyme L221H); Thermococcus litoralis [Watanabe 2015a]
- 0.1 mM-1 s-1 for cis-4-hydroxy-D-proline (pH 8.0, 50°C, mutant enzyme W241F); Thermococcus litoralis [Watanabe 2015a]
- 0.1 mM-1 s-1 for trans-4-hydroxy-L-proline (pH 8.0, 50°C, mutant enzyme L221H); Thermococcus litoralis [Watanabe 2015a]
- 0.14 mM-1 s-1 for trans-4-hydroxy-L-proline (pH 8.0, 50°C, mutant enzyme F62V); Thermococcus litoralis [Watanabe 2015a]
- 0.18 mM-1 s-1 for trans-3-hydroxy-L-proline (pH 8.0, 50°C, mutant enzyme W241F); Thermococcus litoralis [Watanabe 2015a]
- 0.36 mM-1 s-1 for trans-4-hydroxy-L-proline (pH 8.0, 50°C, mutant enzyme W241F); Thermococcus litoralis [Watanabe 2015a]
- 0.58 mM-1 s-1 for cis-4-hydroxy-D-proline (pH 8.0, 50°C, wild-type enzyme); Thermococcus litoralis [Watanabe 2015a]
- 2.03 mM-1 s-1 for trans-4-hydroxy-L-proline (pH 8.0, 50°C, wild-type enzyme); Thermococcus litoralis [Watanabe 2015a]
- 7.2 mM-1 s-1 for trans-3-hydroxy-L-proline (pH 8.0, 50°C, wild-type enzyme); Thermococcus litoralis [Watanabe 2015a]

Specific activity:
- 100 µmol/min/mg; Pseudomonas putida [Adams 1964]
- 154 µmol/min/mg (hyperinducible strain M-4); Pseudomonas putida [Finlay 1970]
- 164 µmol/min/mg; Pseudomonas putida [Adams 1971, Ramaswamy 1984]
- 164 µmol/min/mg (wild type strain); Pseudomonas putida [Finlay 1970]

Function:
- the reaction mechanism requires two active site cysteines; Sinorhizobium meliloti [White 2012]
- evolution (4-hydroxyproline 2-epimerase is a member of proline racemase family); Brucella abortus [Lalsiamthara 2018]
- malfunction (a hypRE mutant grows with cis-4-hydroxy-D-proline but not with trans-4-hydroxy-L-proline, and it exhibits wild-type growth on succinate and proline, mutant complementation with the native smb20268 gene); Sinorhizobium meliloti [White 2012]
- metabolism (the enzyme is involved in the metabolic pathway of trans-4-hydroxy-L-proline); Azospirillum brasilense [Watanabe 2015b]
- metabolism (the enzyme performs the first step of hydroxyproline catabolism, regulation, hyp cluster promoters are regulated by HypR, overview. cis-4-Hydroxy-D-proline is the effector that interacts with HypR and the results suggest a role of positive feedback in the regulation of hyp catabolism, as cis-4-hydroxy-D-proline (or a downstream catabolite) is a stronger inducer than the initial substrate trans-4-hydroxy-L-proline); Sinorhizobium meliloti [White 2012]
- physiological function (the enzyme 4-hydroxyproline 2-epimerase reversibly catalyse the interconversion of trans-4-hydroxy-L-proline and cis-4-hydroxy-D-proline. The Brucella proline racemase (PrpA) or hydroxyproline epimerase (BaHyPRE) also exhibit B-cell mitogenic properties thereby causing B-lymphocytes polyclonal activation and increase secretion of interleukin (IL)-10. Importance of PrpA in brucellosis); Brucella abortus [Lalsiamthara 2018]
- physiological function (the enzyme is absolutely required for growth on trans-4-hydroxy-L-proline); Sinorhizobium meliloti [White 2012]

Expression:
- up-regulated (live attenuated Salmonella typhimurium (ST) vector constitutively expressing heterologous Brucella abortus S19 PrpA protein (ST-PrpA) is inoculated in BALB/c mice. No aggravation of morbidity is observed upon mice inoculation of ST-PrpA. Immunized mice show significantly quicker anti-Salmonella IgG responses as compared to ST only immunization, and an increase interleukin-4 production evident in in vitro pulsed mice splenocytes, splenocytes proliferative profiles and lymphocyte population evaluation, overview); Brucella abortus [Lalsiamthara 2018]
- up-regulated (the enzyme is strongly induced by cis-4-hydroxy-D-proline, moderately by trans-4-hydroxy-L-proline); Sinorhizobium meliloti [White 2012]

Source tissue:
- culture condition:hydroxyproline-induced cell; Pseudomonas putida [Finlay 1970]

Variants:
- C236S (radical loss of OH-L/D-Pro epimerization); Pseudomonas aeruginosa [Goytia 2007]
- C88S (radical loss of OH-L/D-Pro epimerization); Pseudomonas aeruginosa [Goytia 2007]
- F240W (mutant enzyme shows similar kinetic constants for proline and hydroxyproline as compared to the wild-type enzyme); Ferroplasma acidarmanus [Watanabe 2015a]
- V60F (radical loss of OH-L/D-Pro epimerization. V60 residue accounts for OH-Pro ligand specificity); Pseudomonas aeruginosa [Goytia 2007]
- V60G (almost complete loss of epimerization of trans-4-hydroxy-L-Pro, some residual activity on trans-4-hydroxy-D-Pro. V60 residue accounts for OH-Pro ligand specificity); Pseudomonas aeruginosa [Goytia 2007]
- W241F the mutant enzyme (shows 5.3fold, 430fold, and 5.8fold lower kcat/Km values for trans-4-hydroxy-L-proline, trans-3-hydroxy-L-proline, and cis-4-hydroxy-D-proline respectively, mainly due to a marked decrease in kcat values, whereas no significant effects were found in the kinetic constants of proline, suggesting that this (hydrophobic and bulky) tryptophan residue plays an importance role in the recognition of hydroxyproline (more hydrophilic and bulky than proline)); Thermococcus litoralis [Watanabe 2015a]

Subunits:
- x * 40000, SDS-PAGE; Thermococcus litoralis, Ferroplasma acidarmanus [Watanabe 2015a]
- dimer (2 * 32000, SDS-PAGE); Pseudomonas putida [Ramaswamy 1984]

Molecular weight:
- 17930 Da (low speed sedimentation without reaching equilibrium); Pseudomonas putida [Adams 1964]
- 18000 Da (approach to-equilibrium method); Pseudomonas putida [Adams 1971]
- 32000 Da (2 * 32000, SDS-PAGE); Pseudomonas putida [Ramaswamy 1984]
- 40000 Da (x * 40000, SDS-PAGE); Thermococcus litoralis, Ferroplasma acidarmanus [Watanabe 2015a]
- 44000 Da (gel filtration); Pseudomonas putida [Adams 1971]
- 60000 Da (analytical ultracentrifugation); Pseudomonas putida [Adams 1971]
- 64000 Da; Pseudomonas putida [Adams 1972]
- 64000 Da (ultracentrifugal data, study of tryptic peptides and amino acid composition, gel filtration); Pseudomonas putida [Finlay 1970, Adams 1971]
- 80000 Da (gel filtration); Thermococcus litoralis, Ferroplasma acidarmanus [Watanabe 2015a]

pH optimum:
- 7.4-8 (allohydroxy-L-proline); Pseudomonas putida [Adams 1964]
- 8 (assay at); Thermococcus litoralis, Ferroplasma acidarmanus [Watanabe 2015a]
- 8 (hydroxy-L-proline); Pseudomonas putida [Adams 1964]

Temperature optimum:
- 25-30 °C (assay at); Sinorhizobium meliloti [White 2012]
- 50 °C (assay at); Thermococcus litoralis, Ferroplasma acidarmanus [Watanabe 2015a]
- 90-100 °C; Thermococcus litoralis, Ferroplasma acidarmanus [Watanabe 2015a]

Storage:
- -15°C, concentrated purified enzyme is stable for at least several weeks; Pseudomonas putida [Adams 1964]

Cloning:
- expressed in Escherichia coli BL21(DE3) cells; Pseudomonas aeruginosa [Gavina 2010]
- expression in Escherichia coli; Thermococcus litoralis, Ferroplasma acidarmanus [Watanabe 2015a]
- gene hypRE, encoded in the Hyp catabolism locus, DNA and amino acid sequence determination and analysis, expression of the C-terminally His-tagged enzyme in Escherichia coli strain BL21/DE3/pET28 from the T7 promoter; Sinorhizobium meliloti [White 2012]
- gene prpA, live attenuated Salmonella typhimurium (ST) vector constitutively expressing heterologous Brucella abortus PrpA protein (ST-PrpA) is inoculated in BALB/c mice, recombinant expression of His-tagged Brucella abortus PrpA in Escherichia coli strain BL21; Brucella abortus [Lalsiamthara 2018]

Purification:
- cobalt resin column chromatography; Pseudomonas aeruginosa [Gavina 2010]
- recombinnat His-tagged Brucella abortus PrpA from Escherichia coli strain BL21 by nickel affinity chromatography; Brucella abortus [Lalsiamthara 2018]

Application:
- analysis (estimation of the content of L-hydroxyprolines using coupling systems with metabolic enzymes of the trans-4-hydroxy-L-proline pathway (hydroxyproline 2-epimerase (HypE) and cis-4-hydroxy-D-proline dehydrogenase (HypDH)) and the trans-3-hydroxy-L-proline pathway (trans-3-hydroxy-L-proline dehydratase (T3LHypD) and DELTA1-pyrroline-2-carboxylate reductase (Pyr2CR)) from microorganisms. A functional expression system of recombinant HypDH with a heterooligomeric structure is constructed in Escherichia coli cells. Enzymological characterization reveals that the beta-subunit acts as a catalytic subunit, and also that assembly with other subunit(s) improves the kinetics for cis-4-hydroxy-D-proline and thermostability. By using a spectrophotometric assay with different wavelengths, the contents of trans-4-hydroxy-L-proline and trans-3-hydroxy-L-proline are successfully estimated within the ranges of 0.004-1 mM and 0.05-1 mM, respectively, and are consistent with the contents determined by HPLC. This enzymatic method is used to measure the content of trans-4-hydroxy-L-proline in the acid-hydrolysate of collagen, and blood plasma); Azospirillum brasilense [Watanabe 2015b]
- analysis (spectrophotometric assay for hydroxyproline in collagenous tissue hydrolysates, with an enzymatic method using 4-hydroxyproline 2-epimerase,EC 5.1.1.8, D-amino acid oxidase, EC 1.4.3.3, and a colorimetric reagent of the mixture of Ti(IV) and 4-(2-pyridylazo)-resorcinol); Pseudomonas fluorescens [Ito 1985]
- medicine (PrpA can be used as a protein adjuvant in a live Salmonella delivery system, in order to increase humoral responses effectively without major interference on the cell mediated immunity); Brucella abortus [Lalsiamthara 2018]
- molecular biology (PrpA can be used as a protein adjuvant in a live Salmonella delivery system, in order to increase humoral responses effectively without major interference on the cell mediated immunity); Brucella abortus [Lalsiamthara 2018]

Names used:
- 4-hydroxyproline 2-epimerase; Sinorhizobium meliloti, Brucella abortus [White 2012, Lalsiamthara 2018]
- 4-hydroxyproline-2-epimerase; Pseudomonas aeruginosa [Gavina 2010]
- AbLhpA; Azospirillum brasilense [Watanabe 2015b]
- BaHyPRE; Brucella abortus [Lalsiamthara 2018]
- FaProR; Ferroplasma acidarmanus [Watanabe 2015a]
- Hydroxyproline 2-epimerase; Azospirillum brasilense [Watanabe 2015b]
- Hydroxyproline epimerase; Brucella abortus [Lalsiamthara 2018]
- HypE; Azospirillum brasilense [Watanabe 2015b]
- HyPRE; Brucella abortus, Pseudomonas aeruginosa, Sinorhizobium meliloti [Goytia 2007, Gavina 2010, White 2012]
- proline racemase/hydroxyproline epimerase (bifunctional enzyme); Thermococcus litoralis [Watanabe 2015a]
- ProR/HypE (bifunctional enzyme); Thermococcus litoralis [Watanabe 2015a]
- PrpA; Brucella abortus [Goytia 2007, Lalsiamthara 2018]
- Smb20268; Sinorhizobium meliloti [White 2012]

References:
[Adams 1972] Adams, E. Amino acid racemases and epimerases (1972), The Enzymes, 3rd Ed. (Boyer, P. D. , ed. ), 6, 479-507.
[Adams 1964] Adams, E.; Norton, I.L. Purification and properties of inducible hydroxyproline 2-epimerase from Pseudomonas (1964), J. Biol. Chem., 239, 1525-1535.
[Gryder 1969] Gryder, R.M.; Adams, E. Inducible degradation of hydroxyproline in Pseudomonas putida: pathway regulation and hydroxyproline uptake (1969), J. Bacteriol., 97, 292-306.
[Finlay 1970] Finlay, T.H.; Adams, E. Kinetic and structural studies of hydroxyproline 2-epimerase (1970), J. Biol. Chem., 245, 5248-5260.
[Adams 1971] Adams, E. Enzymes and intermediates of hydroxyproline degradation (1971), Methods Enzymol., 17B, 266-306.
[Ramaswamy 1984] Ramaswamy, S.G. Hydroxyproline 2-epimerase of Pseudomonas. Subunit structure and active site studies (1984), J. Biol. Chem., 259, 249-254.
[Ito 1985] Ito, A.; Uoji, H.; Mori, Y. An enzymatic estimation of free hydroxyproline in tissue hydrolysates (1985), Anal. Biochem., 151, 510-514.
[Goytia 2007] Goytia, M.; Chamond, N.; Cosson, A.; Coatnoan, N.; Hermant, D.; Berneman, A.; Minoprio, P. Molecular and structural discrimination of proline racemase and hydroxyproline-2-epimerase from nosocomial and bacterial pathogens (2007), PLoS ONE, 2, e885.
[Gavina 2010] Gavina, J.M.; White, C.E.; Finan, T.M.; Britz-McKibbin, P. Determination of 4-hydroxyproline-2-epimerase activity by capillary electrophoresis: A stereoselective platform for inhibitor screening of amino acid isomerases (2010), Electrophoresis, 31, 2831-2837.
[White 2012] White, C.E.; Gavina, J.M.; Morton, R.; Britz-McKibbin, P.; Finan, T.M. Control of hydroxyproline catabolism in Sinorhizobium meliloti (2012), Mol. Microbiol., 85, 1133-1147.
[Watanabe 2015a] Watanabe, S.; Tanimoto, Y.; Nishiwaki, H.; Watanabe, Y. Identification and characterization of bifunctional proline racemase/hydroxyproline epimerase from archaea: discrimination of substrates and molecular evolution (2015), PLoS One, 10, e0120349.
[Watanabe 2015b] Watanabe, S.; Hiraoka, Y.; Endo, S.; Tanimoto, Y.; Tozawa, Y.; Watanabe, Y. An enzymatic method to estimate the content of L-hydroxyproline (2015), J. Biotechnol., 199, 9-16 .
[Lalsiamthara 2018] Lalsiamthara, J.; Lee, J.H. Immuno-profiles of BALB/c mice inoculated with Salmonella vector delivering B-cell mitogen hydroxyproline epimerase (2018), Mol. Immunol., 95, 114-121 .